PQBP1: pathway-derived functional interactions
Reactome functional interaction network. Organism: Homo sapiens.

PQBP1 acts on [catalysis, same complex, shared input] AQR, BCAS2, BUD31, C9ORF78, CACTIN, CASC3, CCDC12, CDC5L, CRNKL1, CTNNBL1, CWC15, CWC22, CWC25, CWC27, CWF19L2, DDX41, DHX16, DHX35, DHX38, DHX8, EIF4A3, FAM32A, FAM50A, GCFC2, GPATCH1, GPKOW, HSPA8, ISY1, LENG1, MAGOH, MAGOHB, NKAP, NSRP1, PLRG1, PPIE, PPIG, PPIL1, PPIL2, PPIL3, PPIL4, PPWD1, PRCC, PRKRIP1, PRPF18, PRPF19, RBM22, RBM8A, RNF113A, SDE2, SLU7, SNW1, STEEP1, SYF2, TFIP11, UPF3B, WDR70, XAB2, YJU2, ZNF830.
PQBP1 acts on and is acted on by [catalysis, same complex, shared input] ACIN1, ALYREF, BUD13, CDC40, CHERP, DDX23, DDX39B, DDX42, DDX46, DDX5, DHX15, DHX9, EFTUD2, FUS, GTF2F1, GTF2F2, HNRNPA1, HNRNPA2B1, HNRNPA3, HNRNPC, HNRNPD, HNRNPF, HNRNPH1, HNRNPH2, HNRNPK, HNRNPL, HNRNPM, HNRNPR, HNRNPU, IK, MFAP1, MTREX, NCBP1, NCBP2, PCBP1, PCBP2, PHF5A, PNN, POLR2A, POLR2B, POLR2C, POLR2D, POLR2E, POLR2F, POLR2G, POLR2H, POLR2I, POLR2J, POLR2K, POLR2L, PRPF38A, PRPF6, PRPF8, PTBP1, PUF60, RBM10, RBM17, RBMX, RBMX2, RNPS1, SAP18, SF3A1, SF3A2, SF3A3, SF3B1, SF3B2, SF3B3, SF3B4, SF3B5, SF3B6, SMNDC1, SMU1, SNIP1, SNRNP200, SNRNP40, SNRPA1, SNRPB, SNRPB2, SNRPD1, SNRPD2, SNRPD3, SNRPE, SNRPF, SNRPG, SNRPN, SRRM1, SRRM2, SRRT, SRSF1, SRSF10, SRSF11, SRSF12, SRSF2, SRSF3, SRSF4, SRSF5, SRSF6, SRSF7, SRSF8, SRSF9, TCERG1, TRA2B, TXNL4A, U2AF1, U2AF1L4, U2AF2, U2SURP, UBL5, WBP11, WBP4, YBX1, ZMAT2.
PQBP1 is acted on by [catalysis, same complex, shared input] RBM5.
PQBP1 is acted on by [catalysis, shared input] LSM2, LSM3, LSM4, LSM5, LSM6, LSM7, LSM8, PPIH, PRP4K, PRPF3, PRPF31, PRPF4, PRPF40A, RBM25, RBM39, RBM42, SART1, SNRNP27, SNRNP70, SNRPA, SNRPC, SNU13, USP39.
PQBP1 is functionally linked, without direction, to [same complex] CCAR1, CD2BP2, CLP1, CPSF1, CPSF2, CPSF3, CPSF4, CPSF6, CPSF7, CSTF1, CSTF2, CSTF2T, CSTF3, DNAJC8, ELAVL1, ELAVL2, FIP1L1, HNRNPA0, HNRNPUL1, NUDT21, PABPN1, PAPOLA, PCF11, SUGP1, SYMPK, WDR33.